Relations of Homo sapiens CLDN22 in Comparative Toxicogenomics Database, through Pathway Commons
Pathway Commons computed the links between genes from records about chemicals. Many just mean that two genes share a chemical or a treatment in the cited papers.

CLDN22 is affected by (+)-catechin [PMID 24763279]; CGP 52608 [PMID 28238834]; cisplatin [PMID 27392435]; malathion [PMID 37047231]; methylisothiazolinone [PMID 31629900]; pentanal [PMID 26079696]; propanal [PMID 26079696]; sunitinib [PMID 31533062].
CLDN22 is in a complex with RORA.